Regulon: RbsR regulon
Organism: Vibrio angustum S14
Source: RegPrecise 3
Regulator type: Transcription factor
Regulation mode: repressor
Size: 6 genes in 1 operons
Method: comparative genomics reconstruction; positions are relative to the first gene's start codon
Biological process: Ribose utilization
Effector: Ribose
Regulator family: LacI
Regulator locus tag: VAS14_09030
Regulog: RbsR - Vibrionales

Regulated operons:
- rbsD-rbsA-rbsC-rbsB-rbsK-rbsR. Sites: TTATCGAAACGTTTCGATGG at -226 (score 6.8); CTATCGAAACGTTTCGATGG at -96 (score 6.6). Genes: rbsD (VAS14_09005): D-ribose pyranase (D-ribose mutarotase) (EC 5.5.1.n1); rbsA (VAS14_09010): Ribose ABC transport system, ATP-binding protein RbsA (TC 3.A.1.2.1); rbsC (VAS14_09015): Ribose ABC transport system, permease protein RbsC (TC 3.A.1.2.1); rbsB (VAS14_09020): Ribose ABC transport system, periplasmic ribose-binding protein RbsB (TC 3.A.1.2.1); rbsK (VAS14_09025): Ribokinase (EC 2.7.1.15); rbsR (VAS14_09030): Transcriptional repressor of ribose utilization, LacI family.
